The n-type Redox-active Conjugated Oligoelectrolyte (RaCOE) Family (TC 8.A.220)
============================================================

Transporter Classification Database family. Class 8: Accessory Factors Involved in Transport; subclass 8.A: Auxiliary transport proteins.

The n-type Redox-active Conjugated Oligoelectrolyte (RaCOE) Family Interfacing bacteria as biocatalysts with an electrode provides the basis for emerging bioelectrochemical systems that enable sustainable energy interconversion between electrical and chemical energy. Electron transfer rates at the abiotic-biotic interface are, however, often limited by poor electrical contacts and intrinsically insulating cell membranes. Quek et al. 2023 reported the first example of an n-type redox-active conjugated oligoelectrolyte, namely COE-NDI, which spontaneously intercalates into cell membranes and mimics the function of endogenous transmembrane electron transport proteins. The incorporation of COE-NDI into Shewanella oneidensis MR-1 cells amplifies current uptake from the electrode by 4-fold, resulting in the enhanced bio-electroreduction of fumarate to succinate. Moreover, COE-NDI can serve as a "protein prosthetic" to rescue current uptake in non-electrogenic knockout mutants.